MNXR158108: Transport of Palmitoleoyl-Carnitine

Reaction: Hexadecenoyl carnitine (MNXM1363404) [side 1] + Na(+) (MNXM27) [side 1] = Hexadecenoyl carnitine (MNXM1363404) [side 2] + Na(+) (MNXM27) [side 2]
Mass and charge balanced. Transport between compartments.

The same reaction in each source database:
- BiGG HDCECRNte (Transport of Palmitoleoyl-Carnitine): Sodium [extracellular] + Hexadecenoyl carnitine [extracellular] = Sodium [cytosol] + Hexadecenoyl carnitine [cytosol]
